David2008 - Genome-scale metabolic network of Aspergillus nidulans (iHD666) (BioModels MODEL1507180016): Exchange and demand reactions
Organism: Aspergillus nidulans
168 reactions.

Boundary reactions, cell, leaves the system: CO2e; GLACe; FRUe; MANe; SORe; ARABe; LARABe; RIBe; RLe; XYLe; XULe; LXULe; Ee; LACTe; MLTe; PECTATEe; CELLOTe; CELLOBe; CELLUe; AMYLPe; AMYLSe; GLYCOGENe; STARe; 13GLUCANe; MANNANe; ARABINe; XYLANe; METHOLe; ETHe; GLe; EOLe; AOLe; XOLe; GALOLe; MNTe; SOTe; MALe; AKGe; CITe; FUMe; ICITe; ITCe; OXALe; OAe; PYRe; SUCCe; ACe; FORe; GALNTe; GALUNTe; GLCNTe; LACe; LLACe; TARe; PROPe; ALAe; ARGe; ASNe; ASPe; CYSe; GLUe; GLNe; GLYe; HISe; ILEe; LEUe; LYSe; METe; PHEe; PROe; SERe; THRe; TRPe; TYRe; VALe; ATP; 6-MSA.

Boundary reactions, cell, enters the system: NH3e; HNO3e; O2e; PIe; H2SO3e; DGLCe.

Boundary reactions, cell, closed by default: PHACALe; GLYCOGEN; 13GLUCAN; CHIT; DNA; GL; MNT; Protein; RNA; G6P; bDG6P; F6P; R5P; E4P; T3P1; T3P2; 3PG; PEP; PYR; ACCOA; ACCOAm; AKG; AKGm; SUCCOAm; OA; OAm; ALA; ARG; ASN; ASP; CYS; GLU; GLN; GLY; HIS; ILE; LEU; LYS; MET; PHE; PRO; SER; THR; TRP; TYR; VAL; ATP; ATPm; NADH; NADHm; NADPH; NADPHm; METHOL; ETH; GL; EOL; AOL; XOL; GALOL; MNT; SOT; MAL; AKG; CIT; FUM; ICIT; ITC; OXAL; OA; PYR; SUCC; AC; FOR; GALNT; GALUNT; GLCNT; LAC; LLAC; TAR; PROP; PENG; AFB1; AFG1; AFB2; AFG2.